RPS28 (ribosomal protein S28)
Signalling relations curated in SPIKE. Organism: Homo sapiens.

- Member of: 40S ribosomal complex (complex); Ribosomal proteins (family)
- Interacts with: RBM10 (IP) [PMID 16713569]; EEF1G (IP) [PMID 16169070]; KRTAP4-12 (IP) [PMID 16713569]; PINX1 (IP) [PMID 17353931]; PSPH (Y2H) [PMID 17145710]; GRB2 (Y2H) [PMID 17145710]; EIF1B (Y2H) [PMID 17145710]